Curated chemical-gene interactions, Comparative Toxicogenomics Database
Organism: Podarcis siculus

The compound results in increased expression of mRNA:
- OTX2, PAX6 (PMID 24482418)

Effects on cell and tissue processes:
- the compound affects cell population proliferation, in Embryonic Structures, Eye, Retina (PMID 24482418)
- the compound affects eye morphogenesis, in Embryonic Structures, Eye (PMID 24482418)

Compound: Cadmium (MeSH D002104)
